prostaglandin F3alpha(in) + ATP + H2O = prostaglandin F3alpha(out) + ADP + phosphate + H(+)
Rhea reaction RHEA:88711

Left side:
- prostaglandin F3alpha [prostaglandin F3α(1−)] (inside): CHEBI:133422; formula C20H31O5, charge -1
- ATP [ATP(4−)]: CHEBI:30616; formula C10H12N5O13P3, charge -4; SMILES Nc1ncnc2c1ncn2[C@@H]1O[C@H](COP(=O)([O-])OP(=O)([O-])OP(=O)([O-])[O-])[C@@H](O)[C@H]1O
- H2O [water]: CHEBI:15377; formula H2O, charge 0; SMILES O
Right side:
- prostaglandin F3alpha [prostaglandin F3α(1−)] (outside): CHEBI:133422; formula C20H31O5, charge -1
- ADP [ADP(3−)]: CHEBI:456216; formula C10H12N5O10P2, charge -3; SMILES Nc1ncnc2c1ncn2[C@@H]1O[C@H](COP(=O)([O-])OP(=O)([O-])[O-])[C@@H](O)[C@H]1O
- phosphate [hydrogenphosphate]: CHEBI:43474; formula HO4P, charge -2; SMILES O=P([O-])([O-])O
- H(+) [hydron]: CHEBI:15378; formula H, charge 1; SMILES [H+]
Status: approved, transport across a membrane, chemically balanced.

Literature: PMID:25275481
